tetrabromobisphenol A
Oryzias latipes, Comparative Toxicogenomics Database, MeSH C020806

Interactions in context:
- tetrabromobisphenol A inhibits the reaction [Triiodothyronine results in increased expression of THRA mRNA] (PMID 23112079)
